Ligand: GnRH II
Type: peptide

Targets:
GnRH1 receptor [GNRHR] (agonist, full agonist; pIC50 7.1-7.9; human; PMID 17452338, 17942747, 19638591)
GnRH2 receptor (agonist, full agonist, selective; pIC50 9.0; monkey; PMID 11493674)